Regulated entity: ANKRD13A
Type: protein
Organism: Homo sapiens
Identifier: Q8IZ07
Protein name: Ankyrin repeat domain-containing protein 13A

Curated causal relations that act on it:
- SMURF1 (E3 ubiquitin-protein ligase SMURF1) acts, with unknown effect, on ANKRD13A by ubiquitination.
  Evidence (PMID 20804422; in vitro): Recombinant proteins were used to profile substrate ubiquitination by the Smurf1 ubiquitin ligase on a global scale using protein microarrays. T Proteins ubiquitinated on the protein microarray were confirmed as potential substrates of the Smurf1 activity using an off chip in vitro ubiquitination assay.